Enzyme: all-trans-retinyl ester 13-cis isomerohydrolase
EC 3.1.1.90
Class: Hydrolases > Acting on ester bonds > Carboxylic-ester hydrolases
Systematic name: all-trans-retinyl ester acylhydrolase, 13-cis-retinol-forming

## Reaction
  an all-trans-retinyl ester + H2O = 13-cis-retinol + a fatty acid

## Reactions in KEGG
  Retinyl ester + H2O <=> 13-cis-Retinol + Fatty acid (R09826)

## Substrates
  all-trans-retinyl ester; H2O

## Products
  13-cis-retinol; fatty acid

## Comment
  All-trans-retinyl esters, which are a storage form of vitamin A, are generated by the activity of EC 2.3.1.135, phosphatidylcholine---retinol O-acyltransferase (LRAT). They can be hydrolysed to 11-cis-retinol by EC 3.1.1.64, retinoid isomerohydrolase (RPE65), or to 13-cis-retinol by this enzyme.

## Orthologs
  all-trans-retinyl ester 13-cis isomerohydrolase (RPE65b, K20991)

## History
  EC 3.1.1.90 created 2011

## References
  Takahashi Y et al. An enzymatic mechanism for generating the precursor of endogenous 13-cis retinoic acid in the brain. FEBS J 278:973-87 (2011) PMID:21235714
